Pathway: L-histidine biosynthesis
Organism: Methanococcus maripaludis (strain C6 / ATCC BAA-1332)

Class: Amino-acid biosynthesis

Sub-pathway: L-histidine from 5-phospho-alpha-D-ribose 1-diphosphate
Step 1 of 9: ATP phosphoribosyltransferase, gene hisG (MmarC6_1708), UniProt A9AAZ7, EC 2.4.2.17
  1-(5-phospho-beta-D-ribosyl)-ATP + diphosphate = 5-phospho-alpha-D-ribose 1-diphosphate + ATP [RHEA:18473]
  Cofactors: Mg(2+)
  Regulation: Feedback inhibited by histidine.
  Location: Cytoplasm
  Function: Catalyzes the condensation of ATP and 5-phosphoribose 1-diphosphate to form N'-(5'-phosphoribosyl)-ATP (PR-ATP). Has a crucial role in the pathway because the rate of histidine biosynthesis seems to be controlled primarily by regulation of HisG enzymatic activity.
  Evidence for the pathway: by sequence model
Step 2 of 9: Phosphoribosyl-ATP pyrophosphatase, gene hisE (MmarC6_0898), UniProt A9A8P0, EC 3.6.1.31
  1-(5-phospho-beta-D-ribosyl)-ATP + H2O = 1-(5-phospho-beta-D-ribosyl)-5'-AMP + diphosphate + H(+) [RHEA:22828]
  Location: Cytoplasm
  Evidence for the pathway: by sequence model
Step 3 of 9: Phosphoribosyl-AMP cyclohydrolase, gene hisI (MmarC6_0673), UniProt A9A817, EC 3.5.4.19
  1-(5-phospho-beta-D-ribosyl)-5'-AMP + H2O = 1-(5-phospho-beta-D-ribosyl)-5-[(5-phospho-beta-D-ribosylamino)methylideneamino]imidazole-4-carboxamide [RHEA:20049]
  Cofactors: Mg(2+), Zn(2+)
  Location: Cytoplasm
  Evidence for the pathway: by sequence model
Step 4 of 9: 1-(5-phosphoribosyl)-5-[(5-phosphoribosylamino)methylideneamino] imidazole-4-carboxamide isomerase, gene hisA (MmarC6_0493), UniProt A9A6L5, EC 5.3.1.16
  1-(5-phospho-beta-D-ribosyl)-5-[(5-phospho-beta-D-ribosylamino)methylideneamino]imidazole-4-carboxamide = 5-[(5-phospho-1-deoxy-D-ribulos-1-ylimino)methylamino]-1-(5-phospho-beta-D-ribosyl)imidazole-4-carboxamide [RHEA:15469]
  Location: Cytoplasm
  Evidence for the pathway: by sequence model
Step 5 of 9: Imidazole glycerol phosphate synthase subunit HisF, gene hisF (MmarC6_0949), UniProt A9A8U1, EC 4.3.2.10
  5-[(5-phospho-1-deoxy-D-ribulos-1-ylimino)methylamino]-1-(5-phospho-beta-D-ribosyl)imidazole-4-carboxamide + L-glutamine = D-erythro-1-(imidazol-4-yl)glycerol 3-phosphate + 5-amino-1-(5-phospho-beta-D-ribosyl)imidazole-4-carboxamide + L-glutamate + H(+) [RHEA:24793]
  Location: Cytoplasm
  Evidence for the pathway: by sequence model
Step 6 of 9: Imidazoleglycerol-phosphate dehydratase, gene hisB (MmarC6_0344), UniProt A9A756, EC 4.2.1.19
  D-erythro-1-(imidazol-4-yl)glycerol 3-phosphate = 3-(imidazol-4-yl)-2-oxopropyl phosphate + H2O [RHEA:11040]
  Location: Cytoplasm
  Evidence for the pathway: by sequence model
Step 7 of 9: Histidinol-phosphate aminotransferase, gene hisC (MmarC6_1456), UniProt A9AA96, EC 2.6.1.9
  L-histidinol phosphate + 2-oxoglutarate = 3-(imidazol-4-yl)-2-oxopropyl phosphate + L-glutamate [RHEA:23744]
  Cofactors: pyridoxal 5'-phosphate
  Evidence for the pathway: by sequence model
